Adenosylcobalamin biosynthesis in Clostridioides difficile (strain 630) (Peptoclostridium difficile)

Class: Cofactor biosynthesis

Member: Cobyric acid synthase, gene cobQ (CD630_34350), UniProt Q180T4
  Function: Catalyzes amidations at positions B, D, E, and G on adenosylcobyrinic A,C-diamide. NH(2) groups are provided by glutamine, and one molecule of ATP is hydrogenolyzed for each amidation.
  Evidence for the pathway: by sequence model

Sub-pathway: cob(II)yrinate a,c-diamide from sirohydrochlorin (anaerobic route)
Step 6 of 10: Cobalt-precorrin-5B C(1)-methyltransferase, gene cbiD (CD630_34290), UniProt Q180S8, EC 2.1.1.195
  Co-precorrin-5B + S-adenosyl-L-methionine = Co-precorrin-6A + S-adenosyl-L-homocysteine [RHEA:26285]
  Function: Catalyzes the methylation of C-1 in cobalt-precorrin-5B to form cobalt-precorrin-6A.
  Evidence for the pathway: by sequence model

Sub-pathway: adenosylcobalamin from cob(II)yrinate a,c-diamide
Step 7 of 7: Adenosylcobinamide-GDP ribazoletransferase, gene cobS (CD630_34370), UniProt Q180T5, EC 2.7.8.26
  alpha-ribazole + adenosylcob(III)inamide-GDP = adenosylcob(III)alamin + GMP + H(+) [RHEA:16049]
  alpha-ribazole 5'-phosphate + adenosylcob(III)inamide-GDP = adenosylcob(III)alamin 5'-phosphate + GMP + H(+) [RHEA:23560]
  Cofactors: Mg(2+)
  Location: Cell membrane; Multi-pass membrane protein
  Evidence for the pathway: by sequence model
